1(2H)-Isoquinolinone (cpd03765) in ModelSEED biochemistry

formula C9H7NO, charge 0, mass 145.0; SMILES O=c1[nH]ccc2ccccc12; InChIKey VDBNYAPERZTOOF-UHFFFAOYSA-N

Synonyms: Isocarbostyril; Isoquinolin-1(2H)-one; isoquinolin-1(2H)-one; isoquinolin-2(1H)-one

KEGG C06324; MetaCyc ISOQUINOLIN-12H-ONE; ChEBI 18350

Formed in:
- H2O + 2-Benzazine + A <=> 1(2H)-Isoquinolinone + AH2 (rxn06866, EC 1.3.99.16)
- H2O + Quinoline + A <=> 1(2H)-Isoquinolinone + AH2 (rxn06867, EC 1.3.99.17)
- H2O + 2-Benzazine + Acceptor <=> 1(2H)-Isoquinolinone + Donor-H2 (rxn17232, EC 1.3.99.16)
- H2O + Quinoline + Acceptor <=> 1(2H)-Isoquinolinone + Donor-H2 (rxn17233, EC 1.3.99.17)
- H2O + 2-Benzazine + Sulfur-Acceptors <=> 2 H+ + 1(2H)-Isoquinolinone + Donor-H2 (rxn48691)